Activation of CRK-DOCK-Rac1 pathway
KEGG network element N01761, Homo sapiens
Type: Reference

Definition
PtdSer(outer) -> MFGE8 -> (ITGAV+ITGB3,ITGB5) -> FAK -> (CAS+CRK) -> (DOCK1+ELMO1) -> RAC1

Steps
1. PtdSer(outer) (Phosphatidylserine) activates MFGE8.
2. MFGE8 activates (ITGAV+ITGB3,ITGB5).
3. (ITGAV+ITGB3,ITGB5) activates FAK (PTK2).
4. FAK activates (CAS+CRK) (BCAR1+CRK).
5. (CAS+CRK) activates (DOCK1+ELMO1).
6. (DOCK1+ELMO1) activates RAC1.

Metabolites
  Phosphatidylserine (C02737)

Genes
  MFGE8; milk fat globule EGF and factor V/VIII domain containing (GeneID 4240)
  ITGAV; integrin subunit alpha V (GeneID 3685)
  ITGB3; integrin subunit beta 3 (GeneID 3690)
  ITGB5; integrin subunit beta 5 (GeneID 3693)
  PTK2; protein tyrosine kinase 2 (GeneID 5747)
  BCAR1; BCAR1 scaffold protein, Cas family member (GeneID 9564)
  CRK; CRK proto-oncogene, adaptor protein (GeneID 1398)
  DOCK1; dedicator of cytokinesis 1 (GeneID 1793)
  ELMO1; engulfment and cell motility 1 (GeneID 9844)
  RAC1; Rac family small GTPase 1 (GeneID 5879)

Network maps
  Efferocytosis (nt06535)

Pathways
  Efferocytosis (hsa04148)

References
  Park SY and Kim IS. Engulfment signals and the phagocytic machinery for apoptotic cell clearance. Exp Mol Med 49:e331 (2017) doi:10.1038/emm.2017.52
  Kumar S et al. Efferocytosis of dying cells differentially modulate immunological outcomes in tumor microenvironment. Immunol Rev 280:149-164 (2017) doi:10.1111/imr.12587
  Lam AL and Heit B. Having an Old Friend for Dinner: The Interplay between Apoptotic Cells and Efferocytes. Cells 10:cells10051265 (2021) doi:10.3390/cells10051265
  Akakura S et al. The opsonin MFG-E8 is a ligand for the alphavbeta5 integrin and triggers DOCK180-dependent Rac1 activation for the phagocytosis of apoptotic cells. Exp Cell Res 292:403-16 (2004) doi:10.1016/j.yexcr.2003.09.011
